The multiple effects of JCAD in the development of cardiovascular disease
Hippo pathway looms large for the function of the Junctional Protein Associated with CAD (JCAD) on endothelial cells. Rajat M. Gupta. Arterioscler Thromb Vasc Biol. 2018 Nov;38(11):2546-2547. PMC6219613, F1

The multiple effects of JCAD in the development of cardiovascular disease. CAD associated genetic variation in the JCAD locus results in increased JCAD mRNA expression. This results in Hippo pathway activation and multiple downstream effects in endothelial cells.
